L-Rhamnofuranose (cpd01607) in ModelSEED biochemistry

formula C6H12O5, charge 0, mass 164.0; SMILES C[C@H](O)[C@@H]1OC(O)[C@H](O)[C@@H]1O; InChIKey AFNUZVCFKQUDBJ-ZZWDRFIYSA-N

Synonyms: 6-deoxy-L-mannofuranose

KEGG C02431; MetaCyc L-RHAMNOFURANOSE; ChEBI 16935

Formed in:
- L-Rhamnose <=> L-Rhamnofuranose (rxn01762)
- beta-L-Rhamnose <=> L-Rhamnofuranose (rxn15339)
- alpha-L-Rhamnose <=> L-Rhamnofuranose (rxn15340)
Consumed in:
- NAD + L-Rhamnofuranose <=> NADH + H+ + L-Rhamno-1,4-lactone (rxn02770, EC 1.1.1.173)
- NADP + L-Rhamnofuranose <=> NADPH + H+ + L-Rhamno-1,4-lactone (rxn22478, EC 1.1.1.-, 1.1.1.377)
- L-Rhamnofuranose + NAD-P-OR-NOP <=> H+ + L-Rhamno-1,4-lactone + NADH-P-OR-NOP (rxn42108, EC 1.1.1.378)